DOCK7 (dedicator of cytokinesis 7)
Signalling relations curated in SPIKE. Organism: Homo sapiens.

- Member of: RhoGEFs (family)
- Upstream: ATM regulates (effect not stated) DOCK7 by phosphorylation [Matsuoka 2007, PMID 17525332]
- Interacts with: YWHAG [PMID 15324660]